ACP6 (Homo sapiens): relations recorded in HumanCyc
These relations were computed from reaction records, so a cited paper may support only one of the underlying steps.

ACP6 catalyses a step that precedes the step catalysed by SULT1C3; SULT1E1.
ACP6 controls consumption of phosphate monoester.
ACP6 controls production of alcohol.